N-demethylindolmycin (cpd31734) in ModelSEED biochemistry

formula C13H13N3O2, charge 0, mass 243.265; SMILES C[C@H](c1c[nH]c2ccccc12)C1OC(=N)NC1=O; InChIKey JMQXZRUQJGJVSC-DKSCNQEISA-N

MetaCyc CPD-18933

Formed in:
- (2R,4E)-2-amino-5-({[(2S,3R)-2-hydroxy-3-(1H-indol-3-yl)butanamido]methanimidoyl}amino)pent-4-enoate => N-demethylindolmycin + (2S)-2-amino-5-iminopentanoate (rxn46782)
Consumed in:
- S-Adenosyl-L-methionine + N-demethylindolmycin <=> S-Adenosyl-homocysteine + H+ + PA155A (rxn46422, EC 2.1.1.328)